tig (ZFIN:ZDB-GENE-070117-2430)
Organism: Danio rerio
Type: Gene Ontology causal activity model

Annotated activities:
- ZDB-GENE-070117-2430 acts causally upstream of or within developmental pigmentation [mutant phenotype: PMID 9007256]